# Papaverine Drug Metabolism Action Pathway (PW145202)

Organism: Homo sapiens
Category: Drug Action

## Compounds and other labels in the diagram
Papaverine